Pseudomonas aeruginosa LPS core precursor 3+KDO2-lipidA (cpd17060) in ModelSEED biochemistry

formula C116H205N2O56P2, charge 0

Synonyms: Pseudomonas aeruginosa LPS core precursor 3 + KDO2-lipidA

Formed in:
- UDP-galactose + Pseudomonas aeruginosa LPS core precursor 2+KDO2-lipidA <=> UDP + Pseudomonas aeruginosa LPS core precursor 3+KDO2-lipidA (rxn13866)
Consumed in:
- 3 UDP-glucose + Pseudomonas aeruginosa LPS core precursor 3+KDO2-lipidA <=> 3 UDP + Pseudomonas aeruginosa LPS core precursor 4+KDO2-lipidA (rxn13867)